anthocyanidin 3-O-glucoside 5-O-glucosyltransferase
Rhea reaction RHEA:35423

Enzyme classification: EC 2.4.1.298, anthocyanidin 3-O-glucoside 5-O-glucosyltransferase
Equation: an anthocyanidin 3-O-beta-D-glucoside + UDP-alpha-D-glucose = an anthocyanidin 3,5-di-O-beta-D-glucoside + UDP + 2 H(+)
Left side:
- an anthocyanidin 3-O-beta-D-glucoside [anthocyanidin 3-O-β-D-glucoside]: CHEBI:16307; formula C21H19O10R2, charge 1; SMILES *c1cc(-c2[o+]c3cc(O)cc(O)c3cc2O[C@@H]2O[C@H](CO)[C@@H](O)[C@H](O)[C@H]2O)cc([1*])c1O
- UDP-alpha-D-glucose [UDP-α-D-glucose(2−)]: CHEBI:58885; formula C15H22N2O17P2, charge -2; SMILES O=c1ccn([C@@H]2O[C@H](COP(=O)([O-])OP(=O)([O-])O[C@H]3O[C@H](CO)[C@@H](O)[C@H](O)[C@H]3O)[C@@H](O)[C@H]2O)c(=O)[nH]1
Right side:
- an anthocyanidin 3,5-di-O-beta-D-glucoside [anthocyanidin 3,5-di-O-β-D-glucoside betaine]: CHEBI:57503; formula C27H28O15R2, charge 0; SMILES [*:0]c1cc(-c2[o+]c3cc([O-])cc(O[C@@H]4O[C@H](CO)[C@@H](O)[C@H](O)[C@H]4O)c3cc2O[C@@H]2O[C@H](CO)[C@@H](O)[C@H](O)[C@H]2O)cc([*:0])c1O
- UDP [UDP(3−)]: CHEBI:58223; formula C9H11N2O12P2, charge -3; SMILES O=c1ccn([C@@H]2O[C@H](COP(=O)([O-])OP(=O)([O-])[O-])[C@@H](O)[C@H]2O)c(=O)[nH]1
- 2 x H(+) [hydron]: CHEBI:15378; formula H, charge 1; SMILES [H+]
Reaction SMILES (left to right): *C1=C(O)C([1*])=CC(C2=[O+]/C3=CC(O)=CC(O)=C3/C=C\2O[C@@H]2O[C@H](CO)[C@@H](O)[C@H](O)[C@H]2O)=C1.O=C1C=CN([C@@H]2O[C@H](COP(=O)([O-])OP(=O)([O-])O[C@H]3O[C@H](CO)[C@@H](O)[C@H](O)[C@H]3O)[C@@H](O)[C@H]2O)C(=O)N1>>[*:0]C1=CC(C2=[O+]/C3=CC([O-])=CC(O[C@@H]4O[C@H](CO)[C@@H](O)[C@H](O)[C@H]4O)=C3/C=C\2O[C@@H]2O[C@H](CO)[C@@H](O)[C@H](O)[C@H]2O)=CC([*:0])=C1O.O=C1C=CN([C@@H]2O[C@H](COP(=O)([O-])OP(=O)([O-])[O-])[C@@H](O)[C@H]2O)C(=O)N1.[H+].[H+]
Status: approved, chemically balanced.
Gene Ontology function: GO:0102816 UDP-D-glucose:delphinidin 3-O-glucosyl-5-O-caffeoylglucoside -O-beta-D-glucosyltransferase activity
Cross-references: MetaCyc RXN-13966; KEGG R10262
Comment: Published in: "Isolation and characterization of anthocyanin 5-O-glucosyltransferase from flowers of Dahlia variabilis." Ogata, J., Sakamoto, T., Yamaguchi, M., Kawanobu, S., Yoshitama, K. J. Plant Physiol. 158:709-714 (2001).

Enzymes curated in Swiss-Prot (4 proteins, 3 organisms):
- Gentiana triflora (Clustered gentian): 5GT7, Anthocyanidin 3-O-glucoside 5-O-glucosyltransferase (B2NID7; experimental; PMID:18375606)
- Perilla frutescens (Beefsteak mint) (Perilla ocymoides): PF3R6, Anthocyanidin 3-O-glucoside 5-O-glucosyltransferase 2 (Q9ZR26); PF3R4, Anthocyanidin 3-O-glucoside 5-O-glucosyltransferase 1 (Q9ZR27; experimental; PMID:10066805)
- Verbena hybrida (Garden vervain) (Verbena hortensis): HGT8, Anthocyanidin 3-O-glucoside 5-O-glucosyltransferase (Q9ZR25)

Literature: PMID:10066805, PMID:18375606
